DHX35: pathway-derived functional interactions
Reactome functional interaction network. Organism: Homo sapiens.

- DHX35 acts on [catalysis, shared input] CACTIN, DDX41, DHX8, FAM32A, FAM50A, PRKRIP1, PRPF18, SDE2, SLU7, STEEP1.
- DHX35 is acted on by [catalysis, same complex, shared input] ACIN1, ALYREF, AQR, BCAS2, BUD31, CCDC12, CDC40, CDC5L, CHERP, CRNKL1, CTNNBL1, CWC15, CWC22, DDX39B, DDX46, DDX5, DHX15, EFTUD2, EIF4A3, FUS, GTF2F1, GTF2F2, HNRNPA1, HNRNPA2B1, HNRNPA3, HNRNPC, HNRNPD, HNRNPF, HNRNPH1, HNRNPH2, HNRNPK, HNRNPL, HNRNPM, HNRNPR, HNRNPU, HSPA8, ISY1, MTREX, NCBP1, NCBP2, PCBP1, PCBP2, PHF5A, PLRG1, PNN, POLR2A, POLR2B, POLR2C, POLR2D, POLR2E, POLR2F, POLR2G, POLR2H, POLR2I, POLR2J, POLR2K, POLR2L, PPIE, PPIL1, PPIL2, PPIL3, PQBP1, PRCC, PRPF19, PRPF8, PTBP1, PUF60, RBM10, RBM17, RBM22, RBMX, RNPS1, SAP18, SMNDC1, SNRNP200, SNRNP40, SNRPA1, SNRPB, SNRPB2, SNRPD1, SNRPD2, SNRPD3, SNRPE, SNRPF, SNRPG, SNRPN, SNW1, SRRM1, SRRM2, SRRT, SRSF1, SRSF10, SRSF11, SRSF12, SRSF2, SRSF3, SRSF4, SRSF5, SRSF6, SRSF7, SRSF8, SRSF9, TRA2B, U2SURP, WBP11, XAB2, YBX1, ZNF830.
- DHX35 is acted on by [catalysis, shared input] BUD13, CWC27, DDX42, DHX16, GPKOW, MFAP1, RBMX2, RNF113A, SF3A1, SF3A2, SF3A3, SF3B1, SF3B2, SF3B3, SF3B4, SF3B5, SF3B6, SNIP1.
- DHX35 is functionally linked, without direction, to [same complex, shared input] CASC3, CWC25, DHX38, GPATCH1, MAGOH, MAGOHB, NSRP1, PPIG, PPIL4, PPWD1, RBM8A, SYF2, UPF3B, WDR70, YJU2.